Alzheimer's Disease
Organism: Homo sapiens
Source: DisGeNet, disease

Members (83):
1. A2M, ABCA7, ABI3, ACE, ACHE, AMFR, APBB2, APOE, APP, ARC, ATP5F1A, BACE1, BAX, BCHE, BCL2, BDNF, BIN1, BLMH, CALM1, CASP3, CD2AP, CD33, CHRNA7, CHRNB2, CLU, CR1, CRH, CST3, CYP2D6, CYP46A1, DHCR24, DPYSL2, EIF2S1, ENO1, EPHA1, ESR1, F2, GAPDHS, GSK3B, HFE, HLA-DRB5, HMOX1, IDE, IGF1, IGF1R, IGF2, IGF2R, IL1B, INS, INSR
2. LEP, MAOB, MAPT, MPO, MS4A4A, MTHFR, NCSTN, NOS3, NPY, PAXIP1, PCDH11X, PICALM, PLAU, PLCG2, PPARG, PRNP, PSEN1, PSEN2, PYY, RELN, SLC2A4, SLC30A4, SLC30A6, SOD2, SORL1, TF, TFAM, TNF, TPI1, TPP1, TREM2, VEGFA, VSNL1